RHEA:21704: tyrosine phenol-lyase

Enzyme classification: EC 4.1.99.2, tyrosine phenol-lyase
Equation: L-tyrosine + H2O = phenol + pyruvate + NH4(+)
Left side:
- L-tyrosine [L-tyrosine zwitterion]: CHEBI:58315; formula C9H11NO3, charge 0; SMILES [NH3+][C@@H](Cc1ccc(O)cc1)C(=O)[O-]
- H2O [water]: CHEBI:15377; formula H2O, charge 0; SMILES O
Right side:
- phenol: CHEBI:15882; formula C6H6O, charge 0; SMILES Oc1ccccc1
- pyruvate: CHEBI:15361; formula C3H3O3, charge -1; SMILES CC(=O)C(=O)[O-]
- NH4(+) [ammonium]: CHEBI:28938; formula H4N, charge 1; SMILES [NH4+]
Reaction SMILES (left to right): [NH3+][C@@H](CC1=CC=C(O)C=C1)C(=O)[O-].[H]O[H]>>OC1=CC=CC=C1.CC(=O)C(=O)[O-].[H][N+]([H])([H])[H]
Status: approved, chemically balanced.
Gene Ontology function: GO:0050371 tyrosine phenol-lyase activity
Cross-references: KEGG R00728; MetaCyc TYROSINE-PHENOL-LYASE-RXN
Comment: Multi-step reaction: RHEA:42980 + RHEA:40667 + RHEA:40671

Enzymes curated in Swiss-Prot (11 proteins, 11 organisms):
- Citrobacter freundii: tpl, Tyrosine phenol-lyase (P31013)
- Citrobacter intermedius (Escherichia intermedia): tpl, Tyrosine phenol-lyase (P31012)
- Clostridium tetani (strain Massachusetts / E88): tpl, Tyrosine phenol-lyase (Q897C2; by sequence model)
- Enterobacter agglomerans (Erwinia herbicola) (Pantoea agglomerans): tpl, Tyrosine phenol-lyase (P31011)
- Fusobacterium nucleatum subsp. nucleatum (strain ATCC 25586 / DSM 15643 / BCRC 10681 / CIP 101130 / JCM 8532 / KCTC 2640 / LMG 13131 / VPI 4355): tpl, Tyrosine phenol-lyase (Q8RHM6; by sequence model)
- Intrasporangium calvum (strain ATCC 23552 / DSM 43043 / JCM 3097 / NBRC 12989 / NCIMB 10167 / NRRL B-3866 / 7 KIP): tpl, Tyrosine phenol-lyase (E6SFG5; by sequence model)
- Lacrimispora saccharolytica (strain ATCC 35040 / DSM 2544 / NRCC 2533 / WM1) (Clostridium saccharolyticum): tpl, Tyrosine phenol-lyase (D9R201; by sequence model)
- Nostoc punctiforme (strain ATCC 29133 / PCC 73102): tpl, Tyrosine phenol-lyase (B2J908; by sequence model)
- Pasteurella multocida (strain Pm70): tpl, Tyrosine phenol-lyase (Q9CMK9)
- Symbiobacterium sp. (strain SC-1): tpl, Tyrosine phenol-lyase (O08501)
- Symbiobacterium thermophilum (strain DSM 24528 / JCM 14929 / IAM 14863 / T): tpl, Tyrosine phenol-lyase (Q08897)

Literature: PMID:4908869, PMID:4908868
